Compound: 4-O-[(2R)-1-Glycerophospho]-N-acetyl-beta-D-mannosaminyl-(1->4)-N-acetyl-alpha-D-glucosaminyl-diphospho-ditrans,octacis-undecaprenol
KEGG compound C21464

Properties
* Formula: C74H125N2O22P3
* Exact mass: 1486.7937
* Mol weight: 1487.70

Reactions
* CDP-glycerol + N-Acetyl-beta-D-mannosaminyl-1,4-N-acetyl-D-glucosaminyldiphosphoundecaprenol <=> CMP + 4-O-[(2R)-1-Glycerophospho]-N-acetyl-beta-D-mannosaminyl-(1->4)-N-acetyl-alpha-D-glucosaminyl-diphospho-ditrans,octacis-undecaprenol (R11558, EC 2.7.8.44)
* CDP-glycerol + 4-O-[(2R)-1-Glycerophospho]-N-acetyl-beta-D-mannosaminyl-(1->4)-N-acetyl-alpha-D-glucosaminyl-diphospho-ditrans,octacis-undecaprenol <=> CMP + 4-O-Di[(2R)-1-glycerophospho]-N-acetyl-beta-D-mannosaminyl-(1->4)-N-acetyl-alpha-D-glucosaminyl-diphospho-ditrans,octacis-undecaprenol (R11612, EC 2.7.8.45)
* CDP-ribitol + 4-O-[(2R)-1-Glycerophospho]-N-acetyl-beta-D-mannosaminyl-(1->4)-N-acetyl-alpha-D-glucosaminyl-diphospho-ditrans,octacis-undecaprenol <=> CMP + 4-O-[1-D-Ribitylphospho-(2R)-1-glycerophospho]-N-acetyl-beta-D-mannosaminyl-(1->4)-N-acetyl-alpha-D-glucosaminyl-diphospho-ditrans,octacis-undecaprenol (R11613, EC 2.7.8.46)
* n CDP-glycerol + 4-O-[(2R)-1-Glycerophospho]-N-acetyl-beta-D-mannosaminyl-(1->4)-N-acetyl-alpha-D-glucosaminyl-diphospho-ditrans,octacis-undecaprenol <=> n CMP + 4-O-{Poly[(2R)-glycerophospho]-(2R)-glycerophospho}-N-acetyl-beta-D-mannosaminyl-(1->4)-N-acetyl-alpha-D-glucosaminyl-diphospho-ditrans,octacis-undecaprenol (R12806, EC 2.7.8.12)

Pathways
* Teichoic acid biosynthesis (map00552)

Classification
* Lipids > PR  Prenol lipids > PR03 Polyprenols > PR0303 Bactoprenol diphosphates

Comment
* Same as: G13165

Cross-references
* PubChem: 329970416
